Reaction: (6aR,11aR)-3,9-dihydroxypterocarpan:NADP+ 2'-oxidoreductase
KEGG reaction R07728

[Equation]
2'-Hydroxydihydrodaidzein + NADPH + H+ <=> 3,9-Dihydroxypterocarpan + NADP+ + H2O

[Compounds]
  H2O (C00001, H2O)
  NADPH (C00005, C21H30N7O17P3)
  NADP+ (C00006, C21H29N7O17P3)
  H+ (C00080, H)
  2'-Hydroxydihydrodaidzein (C03567, C15H12O5)
  3,9-Dihydroxypterocarpan (C04271, C15H12O4)

[Substrate-product pairs]
  NADPH / NADP+ (RC00001)
  2'-Hydroxydihydrodaidzein / 3,9-Dihydroxypterocarpan (RC01853)

[Pathways]
  Isoflavonoid biosynthesis (map00943)
  Biosynthesis of secondary metabolites (map01110)
